A drug

[Properties]
* Formula: C26H28ClNO. C6H8O7
* Exact mass: 597.2129
* Mol weight: 598.08

[Efficacy]
* Antineoplastic, Estrogen receptor antagonist

[Diseases]
* Breast cancer, postmenopausal (ER positive)

[Targets]
* NR3A (ESR)
* IGF1

[Pathways of the targets]
* Ras signaling pathway (hsa04014)
* Estrogen signaling pathway (hsa04915)
* Pathways in cancer (hsa05200)
* Breast cancer (hsa05224)

[Metabolism]
* Enzyme: CYP3A4

[Class]
* Antineoplastic
* DG01585  Estrogen receptor antagonist
* DG01620  Tamoxifene-type antineoplastic
* Hormonal agent
* DG01619  Estrogen receptor antagonist/modulator
* Metabolizing enzyme substrate
* DG01633  CYP3A/CYP3A4 substrate
* DG02913  CYP3A4 substrate

Name of this drug: Toremifene citrate (JAN/USAN)
KEGG drug D00967
Also called: Fareston (TN)

[Classification]
* Anatomical Therapeutic Chemical (ATC) classification > L ANTINEOPLASTIC AND IMMUNOMODULATING AGENTS > L02 ENDOCRINE THERAPY > L02B HORMONE ANTAGONISTS AND RELATED AGENTS > L02BA Anti-estrogens > L02BA02 Toremifene
* USP drug classification > Antineoplastics > Antiestrogens/Modifiers > Estrogen Agonists/ Antagonists > Toremifene
* Therapeutic category of drugs in Japan > 4  Agents affecting cellular function > 42  Antineoplastics > 429  Miscellaneous > 4291  Other Antitumors
* Drug groups > Antineoplastic > DG01585  Estrogen receptor antagonist > DG01620  Tamoxifene-type antineoplastic > DG00735  Toremifene
* Drug groups > Hormonal agent > DG01619  Estrogen receptor antagonist/modulator > DG00735  Toremifene
* Drug groups > Metabolizing enzyme substrate > DG01633  CYP3A/CYP3A4 substrate > DG02913  CYP3A4 substrate > DG00735  Toremifene
* Target-based classification of drugs > Nuclear receptors > Estrogen like receptors > Estrogen receptor > NR3A (ESR)
* Target-based classification of drugs > Signaling molecules and receptors > Cytokines > Growth factors (RTK-binding) > IGF1
* New drug approvals in Europe [br08329.html] > European public assessment reports (EPAR) authorised medicine
* Drug metabolizing enzymes and transporters [br08309.html] > Drug metabolizing enzymes

[Comment]
* Therapeutic category: 4291
* ATC code: L02BA02
* Chemical structure group: DG00735
* Product (DG00735): D00967<JP/US>

[Cross-references]
* CAS: 89778-27-8
* PubChem: 7848030
* ChEBI: 9636
* LigandBox: D00967
* J-GLOBAL: J398.395A
